Reaction: UDPglucuronate + 21-Hydroxyprogesterone <-> UDP + 21-Hydroxyprogesterone glucuronide (SABIO-RK)

Homo sapiens: glucuronosyltransferase (EC 2.4.1.17).
  21-Hydroxyprogesterone + UDPglucuronate => 21-Hydroxyprogesterone glucuronide + UDP; rate law Hill Cooperativity; pH 7.4, 37 °C; Hill coefficient(21-Hydroxyprogesterone) 1.22 ± 0.14, S_half(21-Hydroxyprogesterone) 3.4e-05 ± 1.2e-05 M, concentration(21-Hydroxyprogesterone) 1e-06 to 0.0001 M, Vmax 3.617e-09 ± 9e-10 mol s^-1 g^-1, concentration(unknown compound) 0.5 mg/ml, concentration(UDPglucuronate) 0.005 M
  UDPglucuronate + 21-Hydroxyprogesterone => UDP + 21-Hydroxyprogesterone glucuronide; rate law Hill Cooperativity; recombinant; pH 7.4, 37 °C; concentration(21-Hydroxyprogesterone) 2.5e-06 to 0.0001 M, S_half(21-Hydroxyprogesterone) 1.9e-05 ± 1e-06 M, Hill coefficient(21-Hydroxyprogesterone) 1.16 ± 0.06, concentration(UDPglucuronate) 0.005 M, concentration(unknown compound) 0.6 mg/ml, Vmax 3.167e-10 ± 8.333e-12 mol s^-1 g^-1
  21-Hydroxyprogesterone + UDPglucuronate => UDP + 21-Hydroxyprogesterone glucuronide; rate law Michaelis-Menten; pH 7.4, 37 °C; Km(21-Hydroxyprogesterone) 7.2e-05 ± 2e-06 M, concentration(UDPglucuronate) 0.005 M, Vmax 1.883e-09 ± 1.667e-11 mol s^-1 g^-1, concentration(unknown compound) 0.5 mg/ml, concentration(21-Hydroxyprogesterone) 1e-06 to 0.0001 M